One subsystem of Parageobacillus thermoglucosidasius NCIMB 11955 genome-scale model (BioModels BIOMD0000001084), a genome-scale metabolic model of Parageobacillus thermoglucosidasius: 38 reactions and 31 genes.

reaction | equation | compartment | EC | gene rule | PMID
Acetaldehyde:NAD+ oxidoreductase | H2O + NAD+ + Acetaldehyde => Acetate + NADH + 2 H+ | cytosol | 1.2.1.3 | RTMO02613 or RTMO03923 or RTMO02577 or RTMO02625 or RTMO03151 or RTMO00551 or RTMO01884 | -
Alcohol dehydrogenase (ethanol) | NADH + H+ + Acetaldehyde <=> NAD+ + Ethanol | cytosol | 1.1.1.1 | RTMO01820 or RTMO03537 or RTMO02838 or RTMO02777 or RTMO01391 or RTMO00469 or RTMO00911 or RTMO02626 or RTMO01824 | -
acetyl-CoA:propanoyl-CoA 2-C-acetyltransferase | CoA + 2-Methylacetoacetyl-CoA => Acetyl-CoA + Propanoyl-CoA | cytosol | 2.3.1.9, 2.3.1.16 | RTMO00176 or RTMO02611 or RTMO02305 or RTMO03780 or RTMO01628 | -
Acetyl-CoA:acetyl-CoA C-acetyltransferase | 2 Acetyl-CoA + H+ <=> CoA + Acetoacetyl-CoA | cytosol | 2.3.1.9 | RTMO01628 or RTMO00176 | -
(S)-3-Hydroxybutanoyl-CoA:NAD+ oxidoreductase | NAD+ + (S)-3-Hydroxybutanoyl-CoA <=> Acetoacetyl-CoA + NADH + H+ | cytosol | 1.1.1.35 | RTMO02306 | -
butanoyl-CoA:acetyl-CoA C-butanoyltransferase | Butanoyl-CoA + Acetyl-CoA <=> CoA + 3-Oxohexanoyl-CoA | cytosol | 2.3.1.9, 2.3.1.16 | RTMO02611 or RTMO00176 or RTMO02305 or RTMO01628 or RTMO03780 | -
(S)-hydroxyhexanoyl-CoA:NAD+ oxidoreductase | (S)-Hydroxyhexanoyl-CoA + NAD+ <=> 3-Oxohexanoyl-CoA + NADH + H+ | cytosol | 1.1.1.35, 1.1.1.211 | RTMO02306 | -
Octanoyl-CoA:acetyl-CoA C-acyltransferase | Acetyl-CoA + Octanoyl-CoA <=> CoA + 3-Oxodecanoyl-CoA | cytosol | 2.3.1.16 | RTMO02305 or RTMO02611 or RTMO03780 | -
(S)-hydroxydecanoyl-CoA:NAD+ oxidoreductase | (S)-Hydroxydecanoyl-CoA + NAD+ <=> 3-Oxodecanoyl-CoA + NADH + H+ | cytosol | 1.1.1.35, 1.1.1.211 | RTMO02306 | -
Lauroyl-CoA:acetyl-CoA C-acyltransferase | Acetyl-CoA + Lauroyl-CoA <=> CoA + 3-Oxotetradecanoyl-CoA | cytosol | 2.3.1.16 | RTMO02305 or RTMO02611 or RTMO03780 | -
(S)-3-Hydroxytetradecanoyl-CoA:NAD+ oxidoreductase | (S)-3-Hydroxytetradecanoyl-CoA + NAD+ <=> 3-Oxotetradecanoyl-CoA + NADH + H+ | cytosol | 1.1.1.35, 1.1.1.211 | RTMO02306 | -
myristoyl-CoA:acetylCoA C-myristoyltransferase | Acetyl-CoA + Tetradecanoyl-CoA <=> CoA + 3-Oxopalmitoyl-CoA | cytosol | 2.3.1.155 | RTMO02611 or RTMO03780 or RTMO02305 | -
(S)-3-Hydroxyhexadecanoyl-CoA:NAD+ oxidoreductase | (S)-3-Hydroxyhexadecanoyl-CoA + NAD+ <=> 3-Oxopalmitoyl-CoA + NADH + H+ | cytosol | 1.1.1.35, 1.1.1.211 | RTMO02306 | -
Decanoyl-CoA:acetyl-CoA C-acyltransferase | Decanoyl-CoA + Acetyl-CoA <=> CoA + 3-Oxododecanoyl-CoA | cytosol | 2.3.1.16 | RTMO02611 or RTMO03780 or RTMO02305 | -
(S)-3-hydroxydodecanoyl-CoA:NAD+ oxidoreductase | (S)-3-Hydroxydodecanoyl-CoA + NAD+ <=> 3-Oxododecanoyl-CoA + NADH + H+ | cytosol | 1.1.1.35, 1.1.1.211 | RTMO02306 | -
Hexanoyl-CoA:acetyl-CoA C-acyltransferase | Hexanoyl-CoA + Acetyl-CoA <=> CoA + 3-Oxooctanoyl-CoA | cytosol | 2.3.1.16 | RTMO02305 or RTMO03780 or RTMO02611 | -
(S)-hydroxyoctanoyl-CoA:NAD+ oxidoreductase | (S)-Hydroxyoctanoyl-CoA + NAD+ <=> 3-Oxooctanoyl-CoA + NADH + H+ | cytosol | 1.1.1.35, 1.1.1.211 | RTMO02306 | -
propanoyl-CoA:electron-transfer flavoprotein 2,3-oxidoreductase | FAD + 3 H+ + Propanoyl-CoA <=> Propenoyl-CoA + FADH2 | cytosol | 1.3.8.7 | RTMO01925 or RTMO01260 | -
butanoyl-CoA:electron-transfer flavoprotein 2,3-oxidoreductase | Butanoyl-CoA + FAD => Crotonoyl-CoA + FADH2 | cytosol | 1.3.8.1 | RTMO02304 or RTMO01260 or RTMO00865 or RTMO01925 | -
enoyl-CoA hydratase | H2O + Crotonoyl-CoA + 3 H+ => 3-Hydroxybutanoyl-CoA | cytosol | 4.2.1.17 | RTMO02614 or RTMO01440 or RTMO02615 or RTMO02306 | -
(S)-3-hydroxybutanoyl-CoA hydro-lyase | (S)-3-Hydroxybutanoyl-CoA <=> H2O + Crotonoyl-CoA | cytosol | 4.2.1.17 | RTMO05997 | -
palmitoyl-CoA:electron-transfer flavoprotein 2,3-oxidoreductase | Palmitoyl-CoA + FAD <=> trans-Hexadec-2-enoyl-CoA + FADH2 | cytosol | 1.3.3.6, 1.3.8.7, 1.3.8.8, 1.3.8.9, 1.3.99.- | RTMO01260 or RTMO02304 or RTMO00865 or RTMO04474 or RTMO01925 | -
(S)-3-Hydroxyhexadecanoyl-CoA hydro-lyase | (S)-3-Hydroxyhexadecanoyl-CoA <=> H2O + trans-Hexadec-2-enoyl-CoA | cytosol | 4.2.1.17, 4.2.1.74 | RTMO01440 or RTMO02306 or RTMO02614 or RTMO02615 | -
D-Glyceraldehyde:NAD+ oxidoreductase | H2O + NAD+ + D-Glyceraldehyde <=> D-Glycerate + NADH + 2 H+ | cytosol | 1.2.1.3 | RTMO02625 or RTMO02613 or RTMO01884 or RTMO03151 or RTMO00551 or RTMO03923 or RTMO02577 | -
4-Aminobutyraldehyde:NAD+ oxidoreductase | H2O + 4-Aminobutanal + NADP+ => 4-Aminobutanoate + NADPH + 2 H+ | cytosol | 1.2.1.3 | RTMO03923 or RTMO02577 or RTMO02613 or RTMO03151 or RTMO02625 or RTMO01884 or RTMO00551 | -
octanoyl-CoA:electron-transfer flavoprotein 2-oxidoreductase | FAD + Octanoyl-CoA <=> trans-Oct-2-enoyl-CoA + FADH2 | cytosol | 1.3.3.6, 1.3.8.7, 1.3.8.8, 1.3.99.- | RTMO01260 or RTMO01925 or RTMO02304 or RTMO04474 or RTMO00865 | -
(S)-Hydroxyoctanoyl-CoA hydro-lyase | (S)-Hydroxyoctanoyl-CoA <=> H2O + trans-Oct-2-enoyl-CoA | cytosol | 4.2.1.17, 4.2.1.74 | RTMO02614 or RTMO02306 or RTMO02615 or RTMO01440 | -
lauroyl-CoA:electron-transfer flavoprotein 2,3-oxidoreductase | FAD + Lauroyl-CoA <=> FADH2 + 2-trans-Dodecenoyl-CoA | cytosol | 1.3.3.6, 1.3.8.7, 1.3.8.8, 1.3.99.- | RTMO01260 or RTMO02304 or RTMO00865 or RTMO04474 or RTMO01925 | -
(S)-3-Hydroxydodecanoyl-CoA hydro-lyase | (S)-3-Hydroxydodecanoyl-CoA <=> H2O + 2-trans-Dodecenoyl-CoA | cytosol | 4.2.1.17, 4.2.1.74 | RTMO02614 or RTMO02615 or RTMO02306 or RTMO01440 | -
(S)-Methylmalonate semialdehyde:NAD+ oxidoreductase | H2O + (S)-Methylmalonate semialdehyde + NAD+ => Methylmalonate + NADH + H+ | cytosol | 1.2.1.3 | RTMO03151 or RTMO00551 or RTMO03923 or RTMO02577 or RTMO02625 or RTMO02613 or RTMO01884 | -
tetradecanoyl-CoA:electron-transfer flavoprotein 2,3-oxidoreductase | FAD + Tetradecanoyl-CoA <=> trans-Tetradec-2-enoyl-CoA + FADH2 | cytosol | 1.3.3.6, 1.3.8.7, 1.3.8.8, 1.3.8.9, 1.3.99.- | RTMO02304 or RTMO00865 or RTMO01260 or RTMO01925 or RTMO04474 | -
(S)-3-Hydroxytetradecanoyl-CoA hydro-lyase | (S)-3-Hydroxytetradecanoyl-CoA <=> H2O + trans-Tetradec-2-enoyl-CoA | cytosol | 4.2.1.17, 4.2.1.74 | RTMO02614 or RTMO01440 or RTMO02306 or RTMO02615 | -
(S)-2-methylbutanoyl-CoA:acceptor 2,3-oxidoreductase | (S)-2-Methylbutanoyl-CoA + FAD <=> FADH2 + 3 H+ + 2-Methylbut-2-enoyl-CoA | cytosol | 1.3.8.1, 1.3.8.7, 1.3.99.12 | RTMO01260 or RTMO01925 | -
(2S,3S)-3-Hydroxy-2-methylbutanoyl-CoA hydro-liase | (2S,3S)-3-Hydroxy-2-methylbutanoyl-CoA => H2O + 2-Methylbut-2-enoyl-CoA | cytosol | 4.2.1.17 | RTMO02614 or RTMO02615 or RTMO02306 or RTMO01440 | -
(S)-Hydroxydecanoyl-CoA hydro-lyase | (S)-Hydroxydecanoyl-CoA + 3 H+ <=> trans-Dec-2-enoyl-CoA + H2O | cytosol | 4.2.1.17, 4.2.1.74 | RTMO02306 or RTMO01440 or RTMO02614 or RTMO02615 | -
decanoyl-CoA:electron-transfer flavoprotein 2,3-oxidoreductase | Decanoyl-CoA + FAD + 3 H+ <=> trans-Dec-2-enoyl-CoA + FADH2 | cytosol | 1.3.3.6, 1.3.8.7, 1.3.8.8, 1.3.99.- | RTMO01260 or RTMO02304 or RTMO04474 or RTMO01925 or RTMO00865 | -
(S)-Hydroxyhexanoyl-CoA hydro-lyase | (S)-Hydroxyhexanoyl-CoA <=> H2O + trans-Hex-2-enoyl-CoA | cytosol | 4.2.1.17, 4.2.1.74 | RTMO01440 or RTMO02614 or RTMO02306 or RTMO02615 | -
hexanoyl-CoA:electron-transfer flavoprotein 2,3-oxidoreductase | Hexanoyl-CoA + FAD <=> trans-Hex-2-enoyl-CoA + FADH2 | cytosol | 1.3.3.6, 1.3.8.1, 1.3.8.7, 1.3.8.8, 1.3.99.- | RTMO01260 or RTMO04474 or RTMO01925 or RTMO02304 or RTMO00865 | -

Genes: RTMO01628, RTMO00176, RTMO02613, RTMO03923, RTMO02577, RTMO02625, RTMO03151, RTMO00551, RTMO01884, RTMO01820, RTMO03537, RTMO02838, RTMO02777, RTMO01391, RTMO00469, RTMO00911, RTMO02626, RTMO01824, RTMO01925, RTMO01260, RTMO02611, RTMO02305, RTMO03780, RTMO02304, RTMO00865, RTMO04474, RTMO02306, RTMO02614, RTMO02615, RTMO01440, RTMO05997

Subsystem: 00071 - Fatty acid degradation